Reaction catalysed:
- all-trans-beta-carotene + O2 = 2 all-trans-retinal
Rhea reactions: all-trans-beta-carotene + O2 = 2 all-trans-retinal (RHEA:32887)
Cofactors recorded on its proteins: Fe(2+) (9)
Pathways recorded on its proteins:
- Cofactor metabolism; retinol metabolism (4)
- Carotenoid biosynthesis (1)

Swiss-Prot proteins (9 in 8 organisms):
- Gallus gallus (Chicken): BCO1 (Q9I993)
- Gibberella fujikuroi (strain CBS 195.34 / IMI 58289 / NRRL A-6831) (Bakanae and foot rot disease fungus) (Fusarium fujikuroi): carX (S0ENQ2)
- Halobacterium salinarum (strain ATCC 29341 / DSM 671 / R1): brp (B0R5N7)
- Halobacterium salinarum (strain ATCC 700922 / JCM 11081 / NRC-1) (Halobacterium halobium): blh (Q9HNE6), brp (Q9HPU7)
- Homo sapiens (Human): BCO1 (Q9HAY6)
- Mus musculus (Mouse): Bco1 (Q9JJS6)
- Rattus norvegicus (Rat): Bco1 (Q91XT5)
- Uncultured marine bacterium 66A03: blh (Q4PNI0)

This is EC 1.13.11.63, beta-carotene 15,15'-dioxygenase.
Other names: beta-carotene 15,15'-monooxygenase; carotene 15,15'-dioxygenase; carotene dioxygenase
Class: Oxidoreductases (EC 1.-.-.-) > Acting on single donors with incorporation of molecular oxygen (oxygenases). The oxygen incorporated need not be derived from O2 (EC 1.13.-.-) > With incorporation of two atoms of oxygen (EC 1.13.11.-)
Comments:
- Requires Fe(2+).
- The enzyme cleaves beta-carotene symmetrically, producing two molecules of all-trans-retinal.
- Both atoms of the oxygen molecule are incorporated into the products.
- The enzyme can also process beta-cryptoxanthin, 8'-apo-beta-carotenal, 4'-apo-beta-carotenal, alpha-carotene and gamma-carotene in decreasing order.
- The presence of at least one unsubstituted beta-ionone ring in a substrate greater than C30 is mandatory.
- A prokaryotic enzyme has been reported from the uncultured marine bacterium 66A03, where it is involved in the proteorhodopsin system, which uses retinal as its chromophore.
- Formerly EC 1.13.11.21, EC 1.13.11.n2 and EC 1.14.99.36.
